# cgtR10 regulon

Organism: Corynebacterium glutamicum ATCC 13032
Source: CoryneRegNet 7

Activated targets (4):
Operon starting at cg1081
  - cg1082: experimental, PMID 17526706
  - cg1081: experimental, PMID 17526706
Operon starting at cg1083
  - cgtR10 (cg1084): experimental, PMID 17526706
  - cgtS10 (cg1083): experimental, PMID 17526706

Regulator gene: cg1084
